Organism: Homo sapiens
Source: DisGeNet, disease

Members (33):
ABCB1, AKT1, ANKK1, APOL2, CALM1, CALM2, CAMK2B, CHRM5, CNR1, CNR2, COMT, CYP2A6, DRD2, DRD4, EGFR, ESR1, FAAH, FDFT1, GAL, GCC1, HCRT, IL1B, MAPK14, NCAM1, NRG1, PDYN, PENK, PTGS2, RGS17, RGS20, SCARB1, SLC6A4, TP53

Category: Marijuana Abuse